Malondialdehyde
Oryctolagus cuniculus, Comparative Toxicogenomics Database, MeSH D008315

Effects on cell and tissue processes:
- [iopromide results in increased detection of oxidative stress] which results in increased abundance of Malondialdehyde, in Kidney (PMID 36565226)
- Lycopene inhibits the reaction [[iopromide results in increased detection of oxidative stress] which results in increased abundance of Malondialdehyde], in Blood (PMID 36565226)
- Lycopene inhibits the reaction [[iopromide results in increased detection of oxidative stress] which results in increased abundance of Malondialdehyde], in Kidney (PMID 36565226)
- Resveratrol inhibits the reaction [[iopromide results in increased detection of oxidative stress] which results in increased abundance of Malondialdehyde], in Blood (PMID 36565226)
- Resveratrol inhibits the reaction [[iopromide results in increased detection of oxidative stress] which results in increased abundance of Malondialdehyde], in Kidney (PMID 36565226)
- [[Cadmium Chloride results in increased abundance of Cadmium] which affects lipid catabolic process] which results in increased abundance of Malondialdehyde, in Brain (PMID 34252479)
- [Daunorubicin results in increased lipid oxidation] which results in increased abundance of Malondialdehyde, in Heart Ventricles, Myocardium (PMID 27816693)
- [Cholesterol, Dietary affects positive regulation of response to oxidative stress] which results in increased abundance of Malondialdehyde, in Serum (PMID 27941169)
- nilotinib inhibits the reaction [[Cholesterol, Dietary affects positive regulation of response to oxidative stress] which results in increased abundance of Malondialdehyde], in Serum (PMID 27941169)
